MNXR189789: Phosphatidylinositol-3,4,5-trisphosphate 5-phosphatase

Reaction: Phosphatidylinositol-3,4,5-trisphosphate (Homo sapiens) (MNXM1103822) + H2O (WATER) = Phosphatidylinositol-3,4-bisphosphate (Homo sapiens) (MNXM1104261) + phosphate (MNXM9)
Mass and charge balanced.

The same reaction in each source database:
- BiGG PI345P5P (Phosphatidylinositol-3,4,5-trisphosphate 5-phosphatase): Phosphate + Phosphatidylinositol-3,4-bisphosphate (Homo sapiens) = H2O H2O + Phosphatidylinositol-3,4,5-trisphosphate (Homo sapiens)
- BiGG PI345P5Pn (Phosphatidylinositol-3,4,5-trisphosphate 5-phosphatase, nuclear): Phosphate + Phosphatidylinositol-3,4-bisphosphate (Homo sapiens) = H2O H2O + Phosphatidylinositol-3,4,5-trisphosphate (Homo sapiens)
